2-dehydro-3-deoxy-L-rhamnonate dehydrogenase (NAD(+))
Rhea reaction RHEA:36499

Enzyme classification: EC 1.1.1.401, 2-dehydro-3-deoxy-L-rhamnonate dehydrogenase (NAD(+))
Equation: 2-dehydro-3-deoxy-L-rhamnonate + NAD(+) = 2,4-didehydro-3-deoxy-L-rhamnonate + NADH + H(+)
Left side:
- 2-dehydro-3-deoxy-L-rhamnonate: CHEBI:58371; formula C6H9O5, charge -1; SMILES C[C@H](O)[C@H](O)CC(=O)C(=O)[O-]
- NAD(+) [NAD(1−)]: CHEBI:57540; formula C21H26N7O14P2, charge -1; SMILES NC(=O)c1ccc[n+]([C@@H]2O[C@H](COP(=O)([O-])OP(=O)([O-])OC[C@H]3O[C@@H](n4cnc5c(N)ncnc54)[C@H](O)[C@@H]3O)[C@@H](O)[C@H]2O)c1
Right side:
- 2,4-didehydro-3-deoxy-L-rhamnonate: CHEBI:131847; formula C6H7O5, charge -1; SMILES C[C@H](O)C(=O)CC(=O)C(=O)[O-]
- NADH [NADH(2−)]: CHEBI:57945; formula C21H27N7O14P2, charge -2; SMILES NC(=O)C1=CN([C@@H]2O[C@H](COP(=O)([O-])OP(=O)([O-])OC[C@H]3O[C@@H](n4cnc5c(N)ncnc54)[C@H](O)[C@@H]3O)[C@@H](O)[C@H]2O)C=CC1
- H(+) [hydron]: CHEBI:15378; formula H, charge 1; SMILES [H+]
Reaction SMILES (left to right): C[C@H](O)[C@H](O)CC(=O)C(=O)[O-].NC(=O)C1=CC=C[N+]([C@@H]2O[C@H](COP(=O)([O-])OP(=O)([O-])OC[C@H]3O[C@@H](N4C=NC5=C4N=CN=C5N)[C@H](O)[C@@H]3O)[C@@H](O)[C@H]2O)=C1>>C[C@H](O)C(=O)CC(=O)C(=O)[O-].NC(=O)C1=CN([C@@H]2O[C@H](COP(=O)([O-])OP(=O)([O-])OC[C@H]3O[C@@H](N4C=NC5=C4N=CN=C5N)[C@H](O)[C@@H]3O)[C@@H](O)[C@H]2O)C=CC1.[H+]
Status: approved, chemically balanced.
Cross-references: MetaCyc RXN-12095; KEGG R11339

Enzymes curated in Swiss-Prot (2 proteins, 2 organisms):
- Sphingomonas sp. (strain SKA58): LRA5, 2-dehydro-3-deoxy-L-rhamnonate dehydrogenase (NAD(+)) (Q1NEI6; physiological direction left-to-right; experimental; PMID:19187228)
- Sulfobacillus thermosulfidooxidans (strain DSM 9293 / VKM B-1269 / AT-1): Sulth_3557, 2-dehydro-3-deoxy-L-rhamnonate dehydrogenase (NAD(+)) (P0DOW0; experimental; PMID:25617114)

Literature: PMID:19187228, PMID:25617114
